PROCR
Organism: Homo sapiens
Protein name: Endothelial protein C receptor

Receptors in cell-cell communication lists:
- F2R (Proteinase-activated receptor 1): listed by Cellinker (via LIANA)
- PROC (Vitamin K-dependent protein C): listed by HPMR (via LIANA); most lists have ligand and receptor the other way round
- SIGLEC10 (Sialic acid-binding Ig-like lectin 10): listed by Cellinker (via LIANA)